# Nifurthiazole
KEGG compound C19240
Also called: 2-(2-Formylhydrazino)-4-(5-nitro-2-furyl)thiazole

## Properties
- Formula: C8H6N4O4S
- Exact mass: 254.011
- Mol weight: 254.2226

## Comment
- Same as: D05167

## Cross-references
- CAS: 3570-75-0
- PubChem: 124489912
- ChEBI: 82328
